Transport systems of one family in the Transporter Classification Database ().

The Spanin1 (Rz; inner membrane, IM)/Spanin2 (Rz1; outer membrane, OM) complex. Spanin1, 153 aas; Spanin2, 60 aas. Together they span the periplasm and mediate fusion of the IM and OM. By doing so, they disrupt the double membrane barrier (Berry et al. 2008; Rajaure et al. 2015; Kongari et al. 2018).
  Example: Rz/Rz1 of E. coli phage lambda
  Substrates: molecule
  Proteins: Rz1 (Q37935) - Spanin, outer lipoprotein subunit - Escherichia phage lambda (Bacteriophage lambda) - Host cell outer membrane / Lipid-anchor / Periplasmic side; Rz (P00726) - Spanin, inner membrane subunit - Escherichia phage lambda (Bacteriophage lambda) - 1 TMS

Rz/Rz1 spanin complex of Burkholderia phage BcepIL02
  Example: Rz/Rz1 of Burkholderia phage BcepIL02 Rz, (171 aas; C5IHR7) Rz1 (71 aas; C5IHR8) [Proteobacterial virus]
  Substrates: molecule
  Proteins: C5IHR7 - Rz-like phage lysis protein - Burkholderia phage BcepIL02 - 1 TMS; C5IHR8 - Rz1-like phage lysis protein - Burkholderia phage BcepIL02 - 1 TMS

Putative Rz (143 aas; W1IXJ3) inner membrane spanin (i-spanin) of a possible Rz/Rz1 spanin complex of lambdoid prophage Rac. No o-spanin was found, but an adjacent gene (UniProt encodes a 62 aa addiction module toxin, HicA which could be either a o-spanin or a toxin which could be exported via the Rz protein.
  Example: Rz protein of Xenorhabdus szentirmaii [Proteobacteria]
  Substrates: molecule
  Protein: W1IXJ3 - Uncharacterized protein - Xenorhabdus szentirmaii DSM 16338 - 1 TMS

Two component spanin consisting of Rz (IM, 145 aas and 1 TMS) and Rz1 (OM, 61 aas and 1 TMS).
  Example: Spanin of Enterobacteria phage P22 (Bacteriophage P22)
  Substrates: molecule
  Proteins: 15 (P13583) - Spanin, inner membrane subunit - Salmonella phage P22 (Bacteriophage P22) - 1 TMS - Host cell inner membrane / Single-pass type II membrane protein / Periplasmic side; A8cgf6 - Probable spanin, outer lipoprotein subunit - Salmonella phage P22

Putative spanin of 164 aas and 1 TMS
  Example: Putative spanin of Arsenophonus nasoniae (son-killer infecting Nasonia vitripennis)
  Substrates: molecule
  Protein: D2TYW6 - Phage lysin protein endolysin - Arsenophonus nasoniae (son-killer infecting Nasonia vitripennis) - 1 TMS

Putative phage spanin Rz of 128 aas and 1 N-terminal TMS.
  Example: PPS of Mycobacterial phage Ptience, gene 45.
  Protein: G1JWF6 - Phage spanin Rz - Mycobacterium phage Patience - 1 TMS

Putative phage spanin, Aminay, of 132 aas and 1 N-terminal TMS.
  Example: PPS of Mycobacterial phage spanin, Aminay.
  Protein: YP_009950184.1 - membrane protein - Mycobacterium phage Aminay - 1 TMS

Uncharacterized protein of 107 aas and 1 N-terminal TMS.
  Example: UP of Prescottella equi (Rhodococcus equi)
  Protein: MBM4617964.1 - hypothetical protein GS540_26780 - Prescottella equi - 1 TMS

Uncharacterized protein, putative spanin, of 134 aas and 1 N-terminal TMS.
  Example: UP of Mycobacterium phage Rope
  Protein: QNN99698.1 - membrane protein - Mycobacterium phage Rope - 1 TMS

Uncharacterized protein, SEA_CAMERICO_42, of 125 aas and 1 N-terminal TMS.
  Example: UP of Gordonia phage Camerico
  Substrates: protein
  Protein: USH45038.1 - hypothetical protein SEA_CAMERICO_42 - Gordonia phage Camerico - 1 TMS

Uncharacterized protein of 122 aas and 1 TMS.
  Example: UP of Aminobacter aminovorans
  Protein: WP_067958895.1 - hypothetical protein - Aminobacter aminovorans - 1 TMS

Uncharacterized protein of 122 aas and 1 TMS.
  Example: UP of Mesorhizobium tamadayense
  Protein: WP_125001684.1 - hypothetical protein - Mesorhizobium tamadayense - 1 TMS

Putative phage spanin of 126 aas and 1 N-terminal TMS.
  Example: PPS of Mesorhizobium sp.
  Protein: X6DZ06 - Phage spanin Rz - Mesorhizobium sp. LNHC221B00 - 1 TMS

Protein: WP_249226244.1

Protein: WP_235667845.1

Proteins: YP_009882053.1; YP_009882054.1

Protein: YDF88017.1

Protein: YDF87810.1

Protein: YDF85969.1

Protein: YDF81836.1

Protein: QZD68760.1

Protein: QWW78239.1

Protein: WP_309807759.1

Protein: WP_461933846.1

Protein: WP_483780722.1

Protein: WP_479683561.1

Rz-like/Rz1-like spanin complex; Rz-like, 148 aas and Rz1-like, 163 aas.
  Example: Rz/Rz1 complex of Klebsiella phage KP32
  Substrates: molecule
  Proteins: D1L2X5 - Phage lambda Rz-like lysis protein - Klebsiella phage KP32 - 1 TMS; D1L2X4 - Phage lambda Rz1-like protein - Klebsiella phage KP32 - 2 TMS

Two component Spanin, eRz/eRz1 of 147 and 74 aas, respectively.
  Example: Spanin of Pseudomonas phage Phi15
  Substrates: molecule
  Proteins: F0V708 - Putative eRz homolog - Pseudomonas phage phi15 - 1 TMS; f0v709 - Putative eRzI homolog - Pseudomonas phage phi15

Spanin pair: i-spanin (gene 18.5; 143 aas; P03803) + o-spanin (gene 18.7; 83 aas; P03788).
  Example: Spanin pair of Phage T7
  Proteins: 18.5 (P03803) - Spanin, inner membrane subunit - Escherichia phage T7 (Bacteriophage T7) - 1 TMS; 18.7 (P03788) - Spanin, outer lipoprotein subunit - Escherichia phage T7 (Bacteriophage T7) - 1 TMS - Host cell outer membrane / Lipid-anchor / Periplasmic side

Uncharacterized protein of 162 aas and 1 N-terminal TMS.
  Example: UP of Desulfovibrio sp. (coral metagenome)
  Protein: HAS88817.1 - MAG TPA: hypothetical protein DCS48_05865 - Desulfovibrio sp. - 1 TMS

Uncharacterized protein of 123 aas and 1 N-terminal TMS.
  Example: UP of E. coli phage rB
  Protein: G0XNW1 - Putative Rz/RzI spanin protein - Escherichia phage vB_EcoP_G7C - 1 TMS

Protein: XAO36633.1

Protein: PWB51240.1

Protein: WP_474795253.1

Protein: CDM21580.1

Protein: WP_406427803.1

Protein: WP_371793117.1

Protein: WP_175503529

Protein: QEG09883.1

Protein: QEG09301.1

Proteins: QLF80635.1; QLF80641.1

Protein: WP_438443166.1

Protein: WP_479728197.1

Protein: WP_493334365.1

Putative two component spanin (of 109 and 89 aas, each with 1 TMS).
  Example: Spanin of Enterobacteria phage phiKMV (Pseudomonas phage phiKMV)
  Substrates: molecule
  Proteins: 46 (Q7Y2B9) - Probable spanin, inner membrane subunit - Pseudomonas phage phiKMV - 1 TMS - Host cell inner membrane / Single-pass type II membrane protein / Periplasmic side; 46.1 (P0DJZ3) - Probable spanin, outer lipoprotein subunit - Pseudomonas phage phiKMV - 1 TMS - Host cell outer membrane / Lipid-anchor / Periplasmic side

Spanin (i-spanin of 114 aas and o-spanin of 82 aas)
  Example: Spanin of Caulobacter phage Percy
  Substrates: molecule
  Proteins: ALF01688 - ALF01688.1 i-spanin - Caulobacter phage Percy - 1 TMS; ALF01689 - ALF01689.1 o-spanin - Caulobacter phage Percy

Uncharacterized putative spanin protein of 136 aas.
  Example: Putative spanin of Burkholderia phage Bp-AMP1
  Substrates: molecule
  Protein: CDK30074 - CDK30074.1 exported hypothetical protein - Burkholderia phage Bp-AMP1 - 1 TMS

Putative inner membrane i-panin of 90 aas and 1 N-terminal TMS, Rz, and putative outer membrane spanin, o-spanin of 107 aas with 1 N-terminal TMS.
  Example: Spanin of Ralstonia phage RSJ2
  Substrates: molecule
  Proteins: YP_009216580 - YP_009216580.1 putative Rz - Ralstonia phage RSJ2; YP_009216581 - YP_009216581.1 hypothetical protein AVU67_gp43 - Ralstonia phage RSJ2

Putative two component spanin, Rz of 118 aas and Rz1 of 83 aas.
  Example: Rz/Rz1 of Burkholderia phage JG068
  Substrates: molecule
  Proteins: YP_008853887 - YP_008853887.1 Rz - Burkholderia phage JG068 - 1 TMS; YP_008853888 - YP_008853888.1 Rz1 - Burkholderia phage JG068

Spanin Rz/Rz1 pair of 110 and 86 aas, each with 1 N-terminal TMS
  Example: Rz/Rz1 of Caulobacter phage Cd1
  Substrates: molecule
  Proteins: F1ADS9 - Putative Rz protein - Caulobacter phage Cd1 - 1 TMS; F1ADT0 - Rz1 protein - Caulobacter phage Cd1

Rz/Rz1 spanin pair of 142 and 82 aas, respectively.
  Example: Rz/Rz1 of Klebsiella pneumoniae
  Substrates: molecule
  Proteins: AHI35210 - AHI35210.1 Phage spanin Rz - Klebsiella pneumoniae - 1 TMS; KSY62896 - KSY62896.1 Rz1 lytic protein - Klebsiella pneumoniae

Putative spanin complex with two proteins of 109 and 136 aas, both with an N-terminal TMS.
  Example: Spanin of phage APSE-6
  Substrates: molecule
  Proteins: B6sd44 - Putative uncharacterized protein P16; B6SD45 - Putative uncharacterized protein P17 - Bacteriophage APSE-6 - 1 TMS

Uncharacterized spanin Rz homologue of 224 aas and 1 TMS.
  Example: UP of Butyrivibrio sp. AE3004
  Substrates: molecule
  Protein: WP_029324698 - WP_029324698.1 hypothetical protein - Butyrivibrio sp. AE3004

Putative spanin of 248 aas and 0 TMSs
  Example: UP of Labrenzia alexandrii
  Substrates: molecule
  Protein: EEE44056 - EEE44056.2 hypothetical protein SADFL11_1342 - Labrenzia alexandrii DFL-11

Two component spannin, LysB (R4JGE0)/LysC (R4JDL9) of 146 and 97 aas, respectively. LysBC can lyse E. coli cells (Khakhum et al. 2016).
  Example: LysB/LysC of Burkholderia phage ST79
  Substrates: molecule

Uncharacterized protein of 114 aas and 1 TMS.
  Example: UP of Acanthocystis turfacea Chlorella virus TN603.4.2
  Protein: AGE52520 - AGE52520.1 hypothetical protein PBCVCvsA1_352R - Paramecium bursaria Chlorella virus CvsA1 - 1 TMS

Putative spanin (phage hypothetical protein of Tenacibaculum maritimum) of 115 aas and possibly 1 N-terminal TMS.
  Example: Putative spanin of Tenacibaculum maritimum
  Protein: CAA0178401 - CAA0178401.1 phage hypothetical protein - Tenacibaculum maritimum

Spanin complex consisting of inner and outer membrane spanin (i- and o-spanin) components of 162 and 129 aas, respectively.
  Example: Spannin of Caulobacter phage phiCbK
  Proteins: j3smn5 - Putative inner membrane spanin component - Caulobacter phage phiCbK; j3uik0 - Putative outer membrane spanin component - Caulobacter phage phiCbK

Spanin (inner membrane spanin of 168 aas and outer membrane spanin of 126 aas.
  Example: Spanin of Caulobacter phage CorColossus
  Proteins: K4JSC3 - Putative inner membrane spanin component - Caulobacter phage CcrColossus - 1 TMS; K4K675 - Putative outer membrane spanin component - Caulobacter phage CcrColossus - 1 TMS

Putative phage spanin of 153 aas and 1 N-terminal TMS.
  Example: PPS of Histophilus somni
  Protein: B0UTP0 - Phage spanin Rz - Histophilus somni (strain 2336) (Haemophilus somnus) - 1 TMS

Phage spanin of 148 aas and 1 N-terminal TMS.
  Example: Spanin of Pseudoalteromonas distincta
  Protein: F3BKC8 - Phage spanin Rz - Pseudoalteromonas distincta - 1 TMS

Phage spanin Rz of 145 aas and 1 N-terminal TMS, Shewanella frigidmarina strain NCIMB 400, Gene: Sfri_1672
  Example: Spanin Rz of Shewanella frigidmarina strain NCIMB 400
  Protein: SFRI_RS08625 (Q083P2) - Phage spanin Rz - Shewanella frigidimarina (strain NCIMB 400) - 1 TMS

Uncharacterized phage spanin Rz of 114 aas and 1 TMS.
  Example: Rz ofAcanthocystis turfacea Chlorella virus TN603.4.2
  Protein: M1IAX8 - Phage spanin Rz - Acanthocystis turfacea Chlorella virus TN603.4.2 - 1 TMS

Uncharacterized protein HOR29, gp46, of 119 aas with 1 N-terminal TMS.
  Example: UP of Pectpbacterium phage PP2
  Protein: YP_009787346.1 - hypothetical protein HOR29_gp46 - Pectobacterium phage PP2 - 1 TMS

Uncharacterized protein of 119 aas
  Example: UP of Jiella sp. CBK1P-4
  Protein: WP_233717377.1 - hypothetical protein - Jiella sp. CBK1P-4 - 1 TMS

Uncharacterized DUF6468 domain-containing protein of 116 aa
  Example: UP of Aureimonas sp. AU20
  Protein: WP_061976857.1 - DUF6468 domain-containing protein - Aureimonas sp. AU20 - 1 TMS

Phage spanin Rz of 111 aa
  Example: Rz of Fulvimarina pelagi HTCC2506
  Protein: Q0G105 - Phage spanin Rz - Fulvimarina pelagi HTCC2506 - 1 TMS

Putative phage spanin of 94 aas and 1 TMS from a Xylella phage.
  Example: PPS of a Xylella phage
  Protein: V5Q8M6 - I-spanin - Xylella phage Paz - 1 TMS

Putative spanin of 124 aas and 1 or 2 TMSs, where the N-terminal TMS is strongly hydrophobic while the secon putative TMS is only moderately hydrophobic.
  Example: Putative Rz spanin of Croceibacter phage P2559S
  Protein: I6S2R1 - Spanin Rz - Croceibacter phage P2559S - 2 TMS

Uncharacterized putative spanin of 107 aas and 2 TMSs, N- and C-terminal.
  Example: UP of Chryseobacterium carnipullorum
  Protein: SHM77951.1 - hypothetical protein SAMN05444360_11781 - Chryseobacterium carnipullorum - 3 TMS

o-Spanin of 73 aas and 1 N-terminal TMS
  Example: o-Spanin of Helicobacter acinonychis strain Sheeba, prophage II, orf25.
  Protein: Q17VI9 - O-spanin - Helicobacter acinonychis (strain Sheeba) - 1 TMS

Uncharacterized protein of 84 aas and 1 TMS.
  Example: UP of Helicobacter suis
  Protein: WP_163556361.1 - hypothetical protein - Helicobacter suis

Uncharacterized protein of 120 aas and 1 TMS.
  Example: UP of Helicobacter suis
  Protein: BCD47383.1 - hypothetical protein NHP194003_05870 - Helicobacter suis

Putative phage spanin of 210 aas with 1 N-terminal TMS.
  Example: Pps of Fibrella aestuarina
  Protein: I0KAT7 - Phage spanin Rz - Fibrella aestuarina BUZ 2 - 1 TMS

Putative phage i-spainin of 205 aas and 1 N-terminal TMS.
  Example: PPS of Spirosoma terrae
  Protein: WP_163952408.1 - hypothetical protein - Spirosoma terrae - 1 TMS

Uncharacterized protein of 192 aas and 1 TMS.
  Example: UP of Spirosoma sp. KCTC 72228
  Protein: WP_182462700.1 - hypothetical protein - Spirosoma sp. KCTC 72228 - 1 TMS

Uncharacterized protein of 121 aas and 1 N-terminal TMS.
  Example: UP of Cronobacter phage vB_CskP
  Protein: K9S154 - I-spanin - Cronobacter phage vB_CskP_GAP227 - 1 TMS

Putative lipoprotein of 79 aas with one N-terminal TMS. It may be a bacterial lysin (Liu et al. 2023).
  Example: LP of Campylobacter hyointestinalis subsp. hyointestinalis
  Protein: CUU82310.1 - putative lipoprotein - Campylobacter hyointestinalis subsp. hyointestinalis

Protein: V5Q7M7

Protein: V5Q7T9

Protein: ATE86338.1

Protein: WP_438392323.1

Protein: UAY94950.1

Protein: WP_244123105.1

Protein: YDF88901.1

Protein: YDF79473.1

Protein: YDF64160.1

Protein: YDI94431

Protein: ASD51176.1

Proteins: QIV65838.1; QIV65859.1

Uncharacterized spanin of 208 aas and 1 N-terminal TMS. A member of the Pfam Phage_lysis superfamily.
  Protein: ATE86338.1

Uncharacterized Rz spanin of 180 aas and 1 TMS.
  Example: Rz of Ralstonia solanacearum
  Substrates: molecule
  Protein: D8NKZ0 - Putative bacteriophage lysis protein - Ralstonia solanacearum CFBP2957 - 1 TMS

Lysis system i-spanin subunit Rz of 166 aas
  Example: UP of Microvirgula aerodenitrificans
  Substrates: molecule
  Protein: WP_051528683 - WP_051528683.1 lysis system i-spanin subunit Rz - Microvirgula aerodenitrificans - 1 TMS

Annotated as "lysozyme" of 208 aas and 1 N-terminal TMS. A member of the Pfam Phage_lysis superfamily. However, it appears to be a large spanin and is designated here as an uncharacterized protein (UP) (unpublished observations).
  Example: UP of Pseudomonas fluorescens
  Substrates: molecule
  Protein: WP_016975181 - WP_016975181.1 lysozyme - Pseudomonas fluorescens - 1 TMS

Probable spanin of 165 aas and 1 N-terminal TMS.
  Example: Spanin of Luteibacter sp.
  Protein: KAF1005461.1 - MAG: hypothetical protein GAK28_03213 - Luteibacter sp. - 1 TMS

Putative i-spanin of 172 aas with 1 N-terminal TMS. It is from Escherichia phage ECML-117 (UniProt acc # I7ATQ8).
  Example: Spanin of Escherichia phage ECML-117
  Protein: I7ATQ8 - I-spanin - Escherichia phage ECML-117 - 1 TMS

Phage spanin of 165 aas and 1 N-terminal TMS.
  Example: PS of Myoviridae sp. (insect metagenome)
  Protein: QHJ82299.1 - MAG: hypothetical protein - Myoviridae sp. - 1 TMS

Uncharacterized protein of 177 aas and 1 N-terminal TMS.
  Example: UP of Sphaerotilus montanus
  Protein: WP_179632766.1 - hypothetical protein - Sphaerotilus montanus - 1 TMS

Putative phage spanin Rz of Sideroxydans lithotrophicus (strain ES-1) of 171 aas and 1 N-terminal TMS (Uni Prot acc # D5CTS4).
  Example: PPS12 of Sideroxydans lithotrophicus (strain ES-1)
  Protein: D5CTS4 - Phage spanin Rz - Sideroxydans lithotrophicus (strain ES-1) - 1 TMS

Uncharacterized spanin of 227 aas and 0 TMSs
  Example: UP of Pseudomonas sp. StFLB209
  Protein: WP_052483455 - WP_052483455.1 hypothetical protein - Pseudomonas sp. StFLB209

Phage-like spanin of 166 aas and 1 N-terminal TMS.
  Example: PS of Albitalea terrae
  Protein: WP_124543318.1 - hypothetical protein - Albitalea terrae - 1 TMS

Uncharacterized protein of 184 aas and 1 N-terminal TMS.
  Example: UP of Vibrio vulnificus
  Protein: HAS8420568.1 - TPA: hypothetical protein I7738_20850 - Vibrio vulnificus - 1 TMS

Rz/RzI spanin protein of 166 aas and 1 N-terminal TMS.
  Example: Rz/RzI of Escherichia phage IME11
  Protein: K4MM78 - Rz/RzI spanin protein - Escherichia phage IME11 - 1 TMS

Uncharacterized protein, i-spanin 114 of 114 aas and 1 N-terminal TMS.
  Example: i-spanin 114 of Stutzerimonas stutzeri
  Protein: PZR92234.1 - MAG: hypothetical protein DI537_13685 - Stutzerimonas stutzeri - 1 TMS

i-spanin 114 of 114 aas and 1 N-terminal TMS.
  Example: Putative phage spanin of Stutzerimonas stutzeri
  Protein: L7TS84 - I-spanin - Rhizobium phage RHEph10 - 1 TMS

Uncharacterized protein of 131 aas and 1 TMS.
  Example: UP of Rhizobium leguminosarum
  Protein: WP_025416029.1 - hypothetical protein - Rhizobium leguminosarum - 1 TMS

Uncharacterized protein of 108 aas and 1 N-terminal TMS.
  Example: UP of Methyloterrigena soli
  Protein: MCF1740716.1 - hypothetical protein L0B69_00015 - Methyloterrigena soli - 1 TMS

Uncharacterized protein annotated as a P-loop NTPase superfamily protein of 131 aas and 1 TMS.
  Example: UP of Dinoroseobacter phage vB_DshS-R5C
  Protein: YP_009600193.1 - P-loop NTPase superfamily protein - Dinoroseobacter phage vB_DshS-R5C - 1 TMS

Uncharacterized protein of 113 aas.
  Example: UP of Myoviridae
  Protein: DAK85320 - DAK85320.1 MAG TPA: Selenoprotein S (SelS) - Myoviridae sp. - 1 TMS

Putative phage spanin of 138 aas and 1 N-terminal TMS.
  Example: PPS of Pseudomonas phage PAK P5 (Gene: PAK_P500031)
  Protein: V5JX15 - I-spanin - Pseudomonas phage PAK_P5 - 1 TMS

Uncharacterized protein of 123 aas and 1 N-terminal TMS.
  Example: UP of Cronobacter phage CR3
  Protein: I1TRV6 - I-spanin - Cronobacter phage CR3 - 1 TMS

Uncharacterized protein of 134 aas and 1 N-terminal TMS.
  Example: UP of Cronobacter phage vB_CsaM_GAP31
  Protein: YP_006987030.1 - hypothetical protein GAP31_194 - Cronobacter phage vB_CsaM_GAP31 - 1 TMS

Uncharacterized protein of 161 aas and 1 N-terminal TMS.
  Example: UP of Pseudomonas phage PhiH2
  Protein: UXX42078.1 - hypothetical protein - Pseudomonas phage phiH2 - 1 TMS

Putative spanin of Pseudomonas phage KPP23, gene 008.
  Example: Putative spanin of Pseudomonas phage KPP23
  Protein: W8VSY7 - I-spanin - Pseudomonas phage KPP23 - 1 TMS

Putative phage spanin of 125 aas and 1 N-terminal TMS.
  Example: PPS of Stenotrophomonas maltophilia
  Protein: M5CKJ7 - Phage spanin Rz - Stenotrophomonas maltophilia SKK35 - 1 TMS

Putative phage spanin of 134 aas and 1 N-terminal TMS.
  Example: PPS of Neisseria meningitidis serogroup B (strain MC58)
  Protein: Q9JZM1 - Phage spanin Rz - Neisseria meningitidis serogroup B (strain MC58) - 1 TMS

Uncharacterized protein of 217 aas and 1 N-terminal TMS.
  Example: UP of Yersinia massiliensis
  Protein: WP_108088133.1 - hypothetical protein - Yersinia massiliensis - 1 TMS

Uncharacterized putative phage spanin Rz of Klebsiella pneumoniae of 211 aas and 1 N-terminal TMS.
  Example: Putative spanin of Klebsiella pneumoniae
  Protein: W1EL12 - Phage spanin Rz - Klebsiella pneumoniae IS53 - 1 TMS

Putative phage spanin of 133 aas and 1 N-terminal TMS.
  Example: PPS of Mesorhizobium sp. L103C120A0
  Protein: V7HR08 - Phage spanin Rz - Mesorhizobium sp. L103C120A0 - 1 TMS

Putative phage spanin of 156 aas and 1 N-terminal TMS.
  Example: PPS of Oricola thermophila
  Protein: WP_175276595.1 - hypothetical protein - Oricola thermophila - 2 TMS

Putative phage spanin of 120 aas and 1 N-terminal TMS.
  Example: PPS of Aeromonas phage CC2
  Protein: I6XLN0 - I-spanin - Aeromonas phage CC2 - 1 TMS

Uncharacterized protein of 128 aas and 1 N-terminal TMS.
  Example: UP of Aeromonas phage Ah1
  Protein: YP_010092987.1 - hypothetical protein KNT77_gp260 - Aeromonas phage Ah1 - 1 TMS

Uncharacterized putative i-spanin protein of 98 aas.
  Example: UP of Vibrio phage VBM1
  Protein: M4PRH1 - I-spanin - Vibrio phage VBM1 - 1 TMS

i-Spanin of 163 aas and 1 N-terminal TMS.
  Example: i-Spanin of Vibrio phage SSP002
  Protein: H9EB53 - I-spanin - Vibrio phage SSP002 - 1 TMS

Protein: WP_216312480

Protein: YDF87635.1

Protein: AHC56591.1

Protein: YDF85692.1

Protein: CAR1229834

Protein: YP_009859357

Protein: YP_003344917

Protein: YDB55690.1

Protein: WP_432021018.1

Protein: WP_459004777.1

Protein: WP_481822135.1

Outer membrane lipoprotein o-spanin/inner membrane i-spanin complex, pseT.2/pseT.3 (Summer et al. 2007).
  Example: PseT.2/PseT.3 of enterobacterial phage T4 PseT.2 of 99 aas PseT.3 of 117 aas [Bacterial virus]
  Proteins: y13J (P39503) - Spanin, outer lipoprotein subunit - Enterobacteria phage T4 (Bacteriophage T4) - Host cell outer membrane / Lipid-anchor / Periplasmic side; y13K (P39504) - Spanin, inner membrane subunit - Enterobacteria phage T4 (Bacteriophage T4) - 1 TMS

i-spanin/o-spanin of 115/95 aas, respectively, each with an N-terminal TMS.
  Example: Spanin of Seratia phage SP1
  Proteins: UNA02330 - UNA02330.1 putative I-spannin - Serratia phage SP1 - 1 TMS; UNA02331 - UNA02331.1 putative O-spannin - Serratia phage SP1

i-Spanin/o-spanin of 110 aas/116 aas, respectively, both with one N-terminal TMS.
  Example: Spanin of Enterobacter phage ENC9
  Proteins: UIW11256 - UIW11256.1 MAG: outer membrane lipoprotein Rz1 - Enterobacter phage ENC9; UIW11257 - UIW11257.1 MAG: hypothetical protein - Enterobacter phage ENC9 - 1 TMS

Putative phage R1 spanin protein of 120 aas and 1 N-terminal TMS.
  Example: PPS of Pectobacterium phage Arno160
  Protein: E5EYZ4 - I-spanin - Acinetobacter phage Ac42 (Acinetobacter phage 42) - 1 TMS

Putative phage i-spanin of 149 aas and 1 N-terminal TMS (Orf046).
  Example: PPS of Escherichia phage vB EcoS AKFV33
  Protein: I1TDU6 - I-spanin - Escherichia phage vB_EcoS_AKFV33 - 1 TMS

Protein: WYW02700

Protein: YP_009620647

Protein: YP_009620646.1

Protein: MBF84574.1

Protein: YP_009595499.1

The entry described above is The Rz/Rz1 Spanin1 (Rz(1)) Family (TC 1.M.1).